Organism: Homo sapiens
Source: CORUM
Cell line: HeLa cell
Purification: coimmunoprecipitation
Reference: PMID 15890777

Subunits (5):
- PSEN1 (presenilin 1): Presenilin-1
- PSENEN (presenilin enhancer, gamma-secretase subunit): Gamma-secretase subunit PEN-2
- APH1A (aph-1A gamma-secretase subunit): Gamma-secretase subunit APH-1A
- NCSTN (nicastrin): Nicastrin
- BSG (basigin (Ok blood group)): Basigin

Complex: BSG-gamma-secretase complex
CD147 in gamma-secretase complex down-modulates the production of amyloid beta-peptides (PMID:15890777).
Synonyms: CD147-gamma-secretase complex; CD147-gamma-secretase complex (APH-1a, PS-1, PEN-2, NCT variant)
Functions: Golgi apparatus; plasma membrane; protein processing; signaling
